Network: Mutation-caused aberrant SNCA to 26S proteasome-mediated protein degradation
KEGG network element N01030, Homo sapiens
Type: Variant

Definition
SNCA* -| 26S

Steps
1. SNCA* inhibits 26S (PSMA6+PSMA2+PSMA4+PSMA7+PSMA8+PSMA5+PSMA1+PSMA3+PSMB6+PSMB7+PSMB3+PSMB2+PSMB5+PSMB1+PSMB4+PSMC2+PSMC1+PSMC4+PSMC6+PSMC3+PSMC5+PSMD2+PSMD1+PSMD3+PSMD9+PSMD12+PSMD11+PSMD6+PSMD7+PSMD13+PSMD4+PSMD14+PSMD8+ADRM1+SEM1).

Variants
6622v1 (SNCA*)  SNCA mutation

Genes
SNCA; synuclein alpha (GeneID 6622)
PSMA6; proteasome 20S subunit alpha 6 (GeneID 5687)
PSMA2; proteasome 20S subunit alpha 2 (GeneID 5683)
PSMA4; proteasome 20S subunit alpha 4 (GeneID 5685)
PSMA7; proteasome 20S subunit alpha 7 (GeneID 5688)
PSMA8; proteasome 20S subunit alpha 8 (GeneID 143471)
PSMA5; proteasome 20S subunit alpha 5 (GeneID 5686)
PSMA1; proteasome 20S subunit alpha 1 (GeneID 5682)
PSMA3; proteasome 20S subunit alpha 3 (GeneID 5684)
PSMB6; proteasome 20S subunit beta 6 (GeneID 5694)
PSMB7; proteasome 20S subunit beta 7 (GeneID 5695)
PSMB3; proteasome 20S subunit beta 3 (GeneID 5691)
PSMB2; proteasome 20S subunit beta 2 (GeneID 5690)
PSMB5; proteasome 20S subunit beta 5 (GeneID 5693)
PSMB1; proteasome 20S subunit beta 1 (GeneID 5689)
PSMB4; proteasome 20S subunit beta 4 (GeneID 5692)
PSMC2; proteasome 26S subunit, ATPase 2 (GeneID 5701)
PSMC1; proteasome 26S subunit, ATPase 1 (GeneID 5700)
PSMC4; proteasome 26S subunit, ATPase 4 (GeneID 5704)
PSMC6; proteasome 26S subunit, ATPase 6 (GeneID 5706)
PSMC3; proteasome 26S subunit, ATPase 3 (GeneID 5702)
PSMC5; proteasome 26S subunit, ATPase 5 (GeneID 5705)
PSMD2; proteasome 26S subunit, non-ATPase 2 (GeneID 5708)
PSMD1; proteasome 26S subunit, non-ATPase 1 (GeneID 5707)
PSMD3; proteasome 26S subunit, non-ATPase 3 (GeneID 5709)
PSMD9; proteasome 26S subunit, non-ATPase 9 (GeneID 5715)
PSMD12; proteasome 26S subunit, non-ATPase 12 (GeneID 5718)
PSMD11; proteasome 26S subunit, non-ATPase 11 (GeneID 5717)
PSMD6; proteasome 26S subunit, non-ATPase 6 (GeneID 9861)
PSMD7; proteasome 26S subunit, non-ATPase 7 (GeneID 5713)
PSMD13; proteasome 26S subunit, non-ATPase 13 (GeneID 5719)
PSMD4; proteasome 26S subunit, non-ATPase 4 (GeneID 5710)
PSMD14; proteasome 26S subunit, non-ATPase 14 (GeneID 10213)
PSMD8; proteasome 26S subunit, non-ATPase 8 (GeneID 5714)
ADRM1; adhesion regulating molecule 1 (GeneID 11047)
SEM1; SEM1 26S proteasome complex subunit (GeneID 7979)

Network maps
Parkinson disease (nt06463)
Pathways of neurodegeneration (nt06466)

Pathways
Parkinson disease (hsa05012)

Diseases
Parkinson disease (H00057)

References
Abou-Sleiman PM et al. Expanding insights of mitochondrial dysfunction in Parkinson's disease. Nat Rev Neurosci 7:207-19 (2006) doi:10.1038/nrn1868
Bentea E et al. The Proteasome Inhibition Model of Parkinson's Disease. J Parkinsons Dis 7:31-63 (2017) doi:10.3233/JPD-160921
